Complex: BRCA1-LMO4-CTIP complex
Species: Homo sapiens
Database: CORUM
Description: LMO4 functions as a repressor of BRCA1 activity in breast tissue.
Functions: DNA binding; nucleus; regulation of DNA-templated transcription; regulation of RNA biosynthetic process
Disease: BRCA1 is involved in breast cancer.
Purification: anti tag coimmunoprecipitation
Reference: PMID 11751867

Subunits (3):
- RBBP8 (RB binding protein 8, endonuclease): DNA endonuclease RBBP8
- BRCA1 (BRCA1 DNA repair associated): Breast cancer type 1 susceptibility protein
- LMO4 (LIM domain only 4): LIM domain transcription factor LMO4
